A human disease entry

Genes
  TEK (TEK receptor tyrosine kinase)

Pathways
  PI3K-Akt signaling pathway (hsa04151)
  HIF-1 signaling pathway (hsa04066)

The disease described above: Cutaneous and mucosal venous malformation
KEGG disease H02044
Also called: Mucocutaneous venous malformation
Category: Congenital malformation

The multiple cutaneous and mucosal venous malformations (VMCM) is characterized by the presence of small, multifocal bluish cutaneous and mucosal venous malformations. TEK (TIE2) is the only gene in which pathogenic variants are known to cause VMCM. TIE2 is vascular endothelial cell specific receptor tyrosine kinase, that plays a crucial role in angiogenesis and cardiovascular development.

Classification
  Human diseases in ICD-11 classification > 20 Developmental anomalies > Structural developmental anomalies primarily affecting one body system > Structural developmental anomalies of the skin > Developmental anomalies of cutaneous vasculature > LC51  Developmental venous malformations involving the skin

Cross-references
  ICD-11: LC51
  MeSH: C563977
  OMIM: 600195

References
  Limaye N et al. Somatic mutations in angiopoietin receptor gene TEK cause solitary and multiple sporadic venous malformations. Nat Genet 41:118-24 (2009) doi:10.1038/ng.272
  Boon LM and Vikkula M. Multiple Cutaneous and Mucosal Venous Malformations GeneReviews (1993)
